MNXR165264: reaction in the MetaNetX namespace

Reaction: 2 a 5-hydroxyuridine34 in tRNA = 2 a uridine34 in tRNA + O2
Mass and charge balanced.
Compounds:
- a 5-hydroxyuridine34 in tRNA (MNXM1101128; metacycM:5-HYDROXYU34-TRNA), C9H10N2O13P2*2, charge -2, SMILES [*]OP(=O)([O-])OC[C@H]1O[C@@H](N2C=C(O)C(=O)NC2=O)[C@H](O)[C@@H]1OP(=O)([O-])O[*]
- a uridine34 in tRNA (MNXM22235; metacycM:tRNA-uridine34), C9H10N2O12P2*2, charge -2, SMILES [*]OP(=O)([O-])OC[C@H]1O[C@@H](N2C=CC(=O)NC2=O)[C@H](O)[C@@H]1OP(=O)([O-])O[*]
- O2 (MNXM735438; chebi:15379), O2, charge 0, SMILES O=O

The same reaction in each source database:
- MetaCyc RXN0-7349: 2 a uridine34 in tRNA + dioxygen => 2 a 5-hydroxyuridine34 in tRNA
